EC 1.5.1.54: methylenetetrahydrofolate reductase (NADH)

Other names: 5,10-CH2-H4folate reductase; 5,10-methylenetetrahydrofolate reductase; 5,10-methylenetetrahydrofolate reductase (FADH2); N(5),10-methylenetetrahydrofolate reductase
Class: Oxidoreductases (EC 1.-.-.-) > Acting on the CH-NH group of donors (EC 1.5.-.-) > With NAD(+) or NADP(+) as acceptor (EC 1.5.1.-)
Reaction catalysed:
- (6S)-5-methyl-5,6,7,8-tetrahydrofolate + NAD(+) = (6R)-5,10-methylene-5,6,7,8-tetrahydrofolate + NADH + H(+)
Rhea reactions: (6S)-5-methyl-5,6,7,8-tetrahydrofolate + NAD(+) = (6R)-5,10-methylene-5,6,7,8-tetrahydrofolate + NADH + H(+) (RHEA:19821)
Comments:
- A flavoprotein (FAD).
- The enzyme, found in plants and some bacteria, catalyzes the reversible conversion of 5,10-methylenetetrahydrofolate to 5-methyltetrahydrofolate using NADH as the electron donor.
- It play an important role in folate metabolism by regulating the distribution of one-carbon moieties between cellular methylation reactions and nucleic acid synthesis.
- These proteins either contain a C-terminal domain that does not mediate allosteric regulation (as in plants) or lack this domain entirely (as in Escherichia coli).
- As a result, the plant enzymes are not inhibited by S-adenosyl-L-methionine, unlike other eukaryotic enzymes, and catalyze a reversible reaction. cf. EC 1.5.1.53, EC 1.5.1.20, and EC 1.5.7.1.
Cofactors recorded on its proteins: FAD (16)
Pathways recorded on its proteins:
- One-carbon metabolism; tetrahydrofolate interconversion (16)
- Amino-acid biosynthesis; L-methionine biosynthesis via de novo pathway (12)

Swiss-Prot proteins (16 in 15 organisms):
- Aquifex aeolicus (strain VF5): metF (O67422)
- Arabidopsis thaliana (Mouse-ear cress): MTHFR1 (Q9SE60), MTHFR2 (O80585)
- Buchnera aphidicola subsp. Acyrthosiphon pisum (strain APS) (Acyrthosiphon pisum symbiotic bacterium): metF (P57154)
- Buchnera aphidicola subsp. Baizongia pistaciae (strain Bp): metF (Q89B13)
- Buchnera aphidicola subsp. Schizaphis graminum (strain Sg): metF (Q8KA62)
- Escherichia coli (strain K12): metF (P0AEZ1)
- Haemophilus influenzae (strain ATCC 51907 / DSM 11121 / KW20 / Rd): metF (P45208)
- Neisseria meningitidis serogroup B (strain ATCC BAA-335 / MC58): metF (Q9JZQ3)
- Oryza sativa subsp. japonica (Rice): Os03g0815200 (Q75HE6)
- Pectobacterium carotovorum subsp. carotovorum (Erwinia carotovora subsp. carotovora): metF (P71319)
- Salmonella typhimurium (strain LT2 / SGSC1412 / ATCC 700720): metF (P11003)
- Shigella flexneri: metF (P0AEZ2)
- Sphingobium sp. (strain NBRC 103272 / SYK-6): metF (G2IQS8)
- Streptomyces lividans: metF (O54235)
- Zea mays (Maize): Q9SE94
